perfluorobutanesulfonic acid
Homo sapiens, Comparative Toxicogenomics Database, MeSH C539348

Perfluorobutanesulfonic acid results in increased expression of mRNA:
- ABCA1, ACOT2, BDH2, CYP2B6, CYP4A11, EHHADH, FASN, GPAM, GSTA1, HMGCS1, MTTP, NFE2L2, NR1I2, NR1I3, PCK2, PPARA, SCD, SOD1, SREBF1, SULT2A1 (PMID 35337807)
- APP, CIAO2A, CRP, CYP3A4, FAH, FGB, FGG, GGH, HADHA, PLIN2, POR, SLC22A1, SULT1B1, UGT2B7 (PMID 33772556)

Perfluorobutanesulfonic acid binds to protein:
- PPARA, PPARG (PMID 35752307)
- ALB (PMID 38518100)

Perfluorobutanesulfonic acid results in increased expression of protein:
- COL1A1, HMOX1, IGFBP1 (PMID 38758093)

Perfluorobutanesulfonic acid results in decreased activity of protein:
- CYP2C19 (PMID 35121066)

Perfluorobutanesulfonic acid affects the expression of protein:
- ITGA1 (PMID 33677611)

Perfluorobutanesulfonic acid results in increased activity of protein:
- PPARA (PMID 28857218)

Perfluorobutanesulfonic acid results in decreased expression of mRNA:
- RAG2 (PMID 38549690)

Interactions in context:
- perfluorobutanesulfonic acid inhibits the reaction [Colforsin results in increased expression of CGA protein] (PMID 33144174)
- perfluorobutanesulfonic acid inhibits the reaction [Colforsin results in increased expression of CGB7 mRNA] (PMID 33144174)
- perfluorobutanesulfonic acid inhibits the reaction [Estradiol results in increased expression of EGR3 mRNA] (PMID 33111528)
- perfluorobutanesulfonic acid binds to [ESR1 protein binds to Estradiol] (PMID 33111528)
- perfluorobutanesulfonic acid binds to and results in decreased activity of PTPN11 protein (PMID 27572461)
- SLC10A1 protein results in increased transport of perfluorobutanesulfonic acid (PMID 26001962)
- [SLC51A protein binds to SLC51B protein] which results in increased transport of perfluorobutanesulfonic acid (PMID 26001962)
- SLCO1B1 protein results in increased transport of perfluorobutanesulfonic acid (PMID 28013215)
- SLCO1B3 protein results in increased transport of perfluorobutanesulfonic acid (PMID 28013215)
- SLCO2B1 protein results in increased transport of perfluorobutanesulfonic acid (PMID 28013215)
- perfluorobutanesulfonic acid inhibits the reaction [Estradiol results in increased expression of TFF1 mRNA] (PMID 33111528)
- perfluorobutanesulfonic acid affects the reaction [Thyroxine binds to TTR protein] (PMID 27528273)
- perfluorobutanesulfonic acid inhibits the reaction [Thyroxine binds to TTR protein] (PMID 39365753)

Effects on cell and tissue processes:
- perfluorobutanesulfonic acid affects cellular metabolic process, in Liver, Cell Line, Tumor (PMID 38117326)
- perfluorobutanesulfonic acid inhibits the reaction [Estradiol results in increased intracellular estrogen receptor signaling pathway], in MCF-7 Cells (PMID 33111528)
- perfluorobutanesulfonic acid results in decreased intracellular estrogen receptor signaling pathway, in MCF-7 Cells (PMID 33111528)
- perfluorobutanesulfonic acid results in increased positive regulation of cell population proliferation, in Liver, Hepatocytes (PMID 35337807)
- perfluorobutanesulfonic acid results in increased positive regulation of lipid storage, in Liver, Hepatocytes (PMID 35337807)
- perfluorobutanesulfonic acid results in increased positive regulation of reactive oxygen species biosynthetic process, in Hep G2 Cells (PMID 36075290)
- perfluorobutanesulfonic acid affects triglyceride metabolic process, in Liver, Cell Line, Tumor (PMID 38117326)
- [perfluorobutanesulfonic acid affects triglyceride metabolic process] which results in increased abundance of Triglycerides, in Liver, Cell Line, Tumor (PMID 38117326)
